MIBiG BGC0001305: fujikurin A, fujikurin B, fujikurin C, fujikurin D

Organism: Fusarium fujikuroi IMI 58289 (NCBI taxon 1279085)
Biosynthetic class: PKS
Locus: HF679030.1, positions 1347199-1371451
Annotation: completeness unknown, quality questionable.

Compounds
fujikurin A
fujikurin B: C12H18O5, 242.1154 Da; SMILES CCC(C)C(=C1C(=O)C(C(OC1=O)C)CO)O; database ids pubchem:132558392
fujikurin C: C12H18O4, 226.1205 Da; SMILES CCC(C)C(=C1C(=O)C(C(OC1=O)C)C)O; database ids pubchem:132558393
fujikurin D: C12H18O4, 226.1205 Da; SMILES CCC(C)C(\O)=C1/C(=O)OC(C)C(C)C1=O; database ids npatlas:NPA04349, pubchem:122183676

Genes, in cluster order
FFUJ_12239 (CCT72377.1; 2492 aa, - strand): probable polyketide synthase. predicted role: biosynthetic; domain order PKS_KS(Iterative-KS) - PKS_AT - PKS_DH - cMT - PKS_KR - PKS_PP
FFUJ_12240 (CCT72378.1; 346 aa, + strand): related to C.carbonum toxD protein. predicted role: biosynthetic, additional; domain order PKS_ER
FFUJ_12241 (CCT72379.1; 320 aa, + strand): related to DltD N-terminal domain protein. predicted role: biosynthetic, additional; domains Abhydrolase_6
FFUJ_12242 (CCT72380.1; 465 aa, - strand): related to monocarboxylate transporter 2. predicted role: transport
FFUJ_12243 (CCT72381.1; 413 aa, + strand): uncharacterized protein
FFUJ_12244 (CCT72382.1; 558 aa, + strand): related to O-methylsterigmatocystin oxidoreductase. predicted role: biosynthetic, additional; domains p450

References: PMID 26192387